MNXR182954: L-arginyl-tRNA(Arg):protein arginyltransferase

Reaction: L-Arginyl-protein + a tRNAArg = Protein + L-Arginyl-tRNA
Not balanced or not checked.
Compounds:
- L-Arginyl-protein (MNXM527733; seedM:cpd19194)
- a tRNAArg (MNXM90751; metacycM:ARG-tRNAs), C28H34N11O21P3*, charge -3, SMILES [*]OP(=O)([O-])OC[C@H]1O[C@@H](N2C=CC(N)=NC2=O)[C@H](O)[C@@H]1OP(=O)([O-])OC[C@H]1O[C@@H](N2C=CC(N)=NC2=O)[C@H](O)[C@@H]1OP(=O)([O-])OC[C@H]1O[C@@H](N2C=NC3=C(N)N=CN=C32)[C@H](O)[C@@H]1O
- Protein (MNXM733324; seedM:cpd11463)
- L-Arginyl-tRNA (MNXM741231; seedM:cpd12036)

The same reaction in each source database:
- ModelSEED rxn39429 (L-arginyl-tRNA(Arg):protein arginyltransferase): Protein + L-Arginyl-tRNA = tRNA(Arg) + L-Arginyl-protein
